Devazepide
Homo sapiens, Comparative Toxicogenomics Database, MeSH D020109

Interactions in context:
- Devazepide inhibits the reaction [CCKAR protein results in increased susceptibility to denatonium] (PMID 18003792)
